MNXR162725: Beta-glucuronidation of simvastatin-acyl-glucuronide to simvastatin dihydroxy acid form

Reaction: D-glucuronate + H(+) + simvastatin hydroxy acid = Simvastatin-acyl-glucuronide + H2O
Mass and charge balanced.
Compounds:
- D-glucuronate (MNXM1105765; chebi:58720), C6H9O7, charge -1, SMILES O=C([O-])[C@H]1OC(O)[C@H](O)[C@@H](O)[C@@H]1O
- H(+) (MNXM1; mnx:PROTON), H, charge 1, SMILES [H+]
- simvastatin hydroxy acid (MNXM21754; chebi:169041), C25H40O6, charge 0, SMILES CCC(C)(C)C(=O)O[C@H]1C[C@@H](C)C=C2C=C[C@H](C)[C@H](CC[C@@H](O)C[C@@H](O)CC(=O)O)[C@H]21
- Simvastatin-acyl-glucuronide (MNXM744884; biggM:simvgluc), C31H48O12, charge 0, SMILES CCC(C)(C)C(=O)OC1CC(C)C=C2C=CC(C)C(CCC(O)CC(O)CC(=O)OC3OC(C(=O)O)C(O)C(O)C3O)C21
- H2O (WATER; mnx:WATER), H2O, charge 0, SMILES [H]O[H]

The same reaction in each source database:
- BiGG SMVACIDhep (Beta-glucuronidation of simvastatin-acyl-glucuronide to simvastatin dihydroxy acid form): H+ + D-Glucuronate + Simvastatin dihydroxy acid form = H2O H2O + Simvastatin-acyl-glucuronide
- VMH SIMVGLUC_GLCAASE: Water + simvastatin-acyl-glucuronide => h + D-glucuronate + simvastatin dihydroxy acid form
- VMH SIMVGLUC_GLCAASEe: Water + simvastatin-acyl-glucuronide => D-glucuronate + h + simvastatin dihydroxy acid form
- VMH SIMVGLUC_GLCAASEepp: Water + simvastatin-acyl-glucuronide => D-glucuronate + h + simvastatin dihydroxy acid form
- VMH SMVACIDhep: Water + simvastatin-acyl-glucuronide => h + D-glucuronate + simvastatin dihydroxy acid form
